FAM120A: innate immunity interactions
Curated in InnateDB. Organism: Homo sapiens.

BMI1 interacts with FAM120A (physical association). coimmunoprecipitation, epithelial cell, prostate gland, PMID 24457600; affinity chromatography technology, PMID 24457600
EZH2 interacts with FAM120A (physical association). anti bait coimmunoprecipitation, epithelial cell, prostate gland, PMID 24457600; affinity chromatography technology, PMID 24457600